MNXR178306: RXN-9124.c

Reaction: 1,5,7-trihydroxy-6,8-dimethoxyanthraquinone (MNXM32371) = robustaquinone C (MNXM81040)
Not balanced or not checked.
Compounds:
- 1,5,7-trihydroxy-6,8-dimethoxyanthraquinone (MNXM32371; metacycM:CPD-9630), C16H11O7, charge -1, SMILES COC1=C([O-])C(OC)=C(O)C2=C1C(=O)C1=C(C=CC=C1O)C2=O
- robustaquinone C (MNXM81040; metacycM:CPD-9617), C16H12O6, charge 0, SMILES COC1=CC2=C(C(=O)C3=C(C=CC=C3O)C2=O)C(OC)=C1O

The same reaction in each source database:
- ModelSEED rxn28442 (RXN-9124.c): 2,8-dihydroxy-1,3-dimethoxyanthraquinone = 1,5,7-trihydroxy-6,8-dimethoxyanthraquinone
